MNXR178520: RXN0-6718.c

Reaction: PTSH-MONOMER (MNXM168937) + PTSI-PHOSPHORYLATED (MNXM680931) = PTSI-MONOMER (MNXM680930) + N(pros)-phospho-L-histidine residue (MNXM726468)
Not balanced or not checked.
Compounds:
- PTSH-MONOMER (MNXM168937; seedM:cpd29532), C6H8N3O*2, charge 1, SMILES [*][NH2+][C@@H](CC1=CNC=N1)C([*])=O
- PTSI-PHOSPHORYLATED (MNXM680931; seedM:cpd29535)
- PTSI-MONOMER (MNXM680930; seedM:cpd29534)
- N(pros)-phospho-L-histidine residue (MNXM726468; chebi:64837), C6H6N3O4P*2, charge -2, SMILES [*]N[C@@H](CC1=CN=CN1P(=O)([O-])[O-])C([*])=O

The same reaction in each source database:
- ModelSEED rxn28785 (RXN0-6718.c): PTSH-MONOMER + PTSI-PHOSPHORYLATED = PTSH-PHOSPHORYLATED + PTSI-MONOMER
